Curated chemical-gene interactions, Comparative Toxicogenomics Database
Organism: Homo sapiens

Effects on cell and tissue processes:
- the compound affects aldosterone secretion, in Adrenal Cortex, Cell Line (PMID 31524045)
- [the compound affects aldosterone secretion] which results in decreased secretion of Aldosterone, in Adrenal Cortex, Cell Line (PMID 31524045)
- the compound affects corticosterone secretion, in Adrenal Cortex, Cell Line (PMID 31524045)
- [the compound affects corticosterone secretion] which results in decreased secretion of Hydrocortisone, in Adrenal Cortex, Cell Line (PMID 31524045)

Compound: propisochlor (MeSH C470819)
